Lipoprotein biosynthesis (diacylglyceryl transfer) in Paracidovorax citrulli (strain AAC00-1) (Acidovorax citrulli)

Class: Protein modification

Member: Phosphatidylglycerol--prolipoprotein diacylglyceryl transferase, gene lgt (Aave_1509), UniProt A1TMB0, EC 2.5.1.145
  L-cysteinyl-[prolipoprotein] + a 1,2-diacyl-sn-glycero-3-phospho-(1'-sn-glycerol) = an S-1,2-diacyl-sn-glyceryl-L-cysteinyl-[prolipoprotein] + sn-glycerol 1-phosphate + H(+) [RHEA:56712]
  Location: Cell inner membrane; Multi-pass membrane protein
  Function: Catalyzes the transfer of the diacylglyceryl group from phosphatidylglycerol to the sulfhydryl group of the N-terminal cysteine of a prolipoprotein, the first step in the formation of mature lipoproteins.
  Evidence for the pathway: by sequence model
